Biosynthesis of spumigin E, Spumigin E in Nodularia spumigena CCY9414

Organism: Nodularia spumigena CCY9414 (NCBI taxon 313624)
Biosynthetic class: NRPS, Type I (release by reductive release); PKS, Type I
Locus: CP007203.2, positions 4953880-4975880
Annotation: completeness complete, quality questionable.

Compounds
spumigin E: C31H42N6O7, 610.3115 Da; class Linear; moieties (2S,4S)-4-methylproline; SMILES C[C@H]1C[C@H](N(C1)C(=O)[C@@H](CCC2=CC=C(C=C2)O)NC(=O)[C@@H](CC3=CC=C(C=C3)O)O)C(=O)NC(CCCN=C(N)N)C=O; bioactivity: inhibitor; structure evidence: MS/MS [doi:10.1111/j.1365-2958.2009.06816.x]; Chemical derivatisation [doi:10.1111/j.1365-2958.2009.06816.x]; database ids pubchem:71449303
Spumigin E: C31H42N6O7, 610.3115 Da; class Linear; SMILES C[C@H]1C[C@H](N(C1)C(=O)[C@@H](CCC2=CC=C(C=C2)O)NC(=O)[C@@H](CC3=CC=C(C=C3)O)O)C(=O)NC(CCCN=C(N)N)C=O; structure evidence: Mass spectrometry [doi:10.1111/j.1365-2958.2009.06816.x]; database ids npatlas:NPA020367

Genes, in cluster order
NSP_49190 (AHJ31211.1; 683 aa, - strand): ABC transporter ATP-binding protein. predicted role: transport
NSP_49200 (AHJ31212.1; 271 aa, - strand): Pyrroline-5-carboxylate reductase. EC 1.5.1.2
NSP_49210 (AHJ31213.1; 367 aa, - strand): Sorbitol dehydrogenase. predicted role: biosynthetic, additional; domain order PKS_ER; EC 1.1.1.14
NSP_49220 (AHJ31214.1; 264 aa, - strand): hypothetical protein
NSP_49230 (AHJ31215.1; 4171 aa, - strand): Long-chain-fatty-acid--CoA ligase. predicted role: biosynthetic; domain order Condensation_LCL - AMP-binding - PCP - Epimerization - TIGR01720 - Condensation_DCL - AMP-binding - PCP - Condensation_LCL - AMP-binding - PCP - TD; EC 6.2.1.3
NSP_49240 (AHJ31216.1; 266 aa, - strand): lichenysin synthetase A. predicted role: biosynthetic, additional; domain order PCP
NSP_49250 (AHJ31217.1; 1142 aa, - strand): Long-chain-fatty-acid--CoA ligase. predicted role: biosynthetic, additional; domain order CAL_domain - PKS_KR; EC 6.2.1.3

Assembly line
Module 0 on NSP_49250 (PKS trans at starter): ligase - ketoreductase - ACP
Module 1 on NSP_49230 (NRPS type1): condensation (LCL) - adenylation selecting homotyrosine [Structure-based inference]
Module 2 on NSP_49230 (NRPS type1): condensation (DCL) - adenylation selecting proline [Activity assay]
Module 3 on NSP_49230 (NRPS type1): condensation (LCL) - adenylation selecting arginine [Structure-based inference]

Operon: NSP_49250, NSP_49190, NSP_49220, NSP_49230, NSP_49200, NSP_49210

References: PMID 19691450, doi:10.1111/j.1365-2958.2009.06816.x